Transport (pathway) (part 3 of 3)

ModelSEED model template for archaea, version 6. Each reaction is followed by the functional roles that bring it into a model.

H+ [extracellular] + 3-Hydroxyisobutyrate [extracellular] <=> H+ [cytosol] + 3-Hydroxyisobutyrate [cytosol] (rxn12561; gapfilling)
2 H+ [extracellular] + Itaconate [extracellular] <=> 2 H+ [cytosol] + Itaconate [cytosol] (rxn12562; gapfilling)
H+ [extracellular] + Acetamide [extracellular] <=> H+ [cytosol] + Acetamide [cytosol] (rxn12563; gapfilling)
H+ [extracellular] + Biuret [extracellular] <=> H+ [cytosol] + Biuret [cytosol] (rxn12564; gapfilling)
H+ [extracellular] + 4-Hydroxybutanoate [extracellular] <=> H+ [cytosol] + 4-Hydroxybutanoate [cytosol] (rxn12565; gapfilling)
H+ [extracellular] + 5-Aminopentanoate [extracellular] <=> H+ [cytosol] + 5-Aminopentanoate [cytosol] (rxn12566; gapfilling)
H+ [cytosol] + 3-Sulfinoalanine [extracellular] <=> H+ [extracellular] + 3-Sulfinoalanine [cytosol] (rxn12567; gapfilling)
2 H+ [extracellular] + Ala-Gln [extracellular] <=> 2 H+ [cytosol] + Ala-Gln [cytosol] (rxn12568; gapfilling)
2 H+ [extracellular] + Malonate [extracellular] <=> 2 H+ [cytosol] + Malonate [cytosol] (rxn12569; gapfilling)
H+ [extracellular] + N-Acetylmethionine [extracellular] <=> H+ [cytosol] + N-Acetylmethionine [cytosol] (rxn12570; gapfilling)
H+ [extracellular] + Quinate [extracellular] <=> H+ [cytosol] + Quinate [cytosol] (rxn12571; gapfilling)
2 H+ [extracellular] + Citraconate [extracellular] <=> 2 H+ [cytosol] + Citraconate [cytosol] (rxn12572; gapfilling)
H+ [extracellular] + Epsilcapramine [extracellular] <=> H+ [cytosol] + Epsilcapramine [cytosol] (rxn12573; gapfilling)
H+ [extracellular] + D-Arabinose [extracellular] <=> H+ [cytosol] + D-Arabinose [cytosol] (rxn12574; gapfilling)
H+ [extracellular] + D-glucose-6-phosphate [extracellular] <=> H+ [cytosol] + D-glucose-6-phosphate [cytosol] (rxn12575; gapfilling)
  requires: Hexose phosphate transport protein UhpT
H+ [extracellular] + gly-pro-L [extracellular] <=> H+ [cytosol] + gly-pro-L [cytosol] (rxn12576; gapfilling)
H+ [extracellular] + Lipoamide [extracellular] <=> H+ [cytosol] + Lipoamide [cytosol] (rxn12577; gapfilling)
H+ [extracellular] + Ursin [extracellular] <=> H+ [cytosol] + Ursin [cytosol] (rxn12578; gapfilling)
H+ [extracellular] + Thyminose [extracellular] <=> H+ [cytosol] + Thyminose [cytosol] (rxn12579; gapfilling)
H+ [extracellular] + Phosphotyrosine [extracellular] <=> H+ [cytosol] + Phosphotyrosine [cytosol] (rxn12580; gapfilling)
H+ [extracellular] + Mannan [extracellular] <=> H+ [cytosol] + Mannan [cytosol] (rxn12581; gapfilling)
H+ [extracellular] + Glucose-1-phosphate [extracellular] <=> H+ [cytosol] + Glucose-1-phosphate [cytosol] (rxn12582; gapfilling)
H+ [extracellular] + Dulcose [extracellular] <=> H+ [cytosol] + Dulcose [cytosol] (rxn12583; gapfilling)
H+ [extracellular] + Sulfanilic acid [extracellular] <=> H+ [cytosol] + Sulfanilic acid [cytosol] (rxn12584; gapfilling)
H+ [extracellular] + 2-Hydroxybutyrate [extracellular] <=> H+ [cytosol] + 2-Hydroxybutyrate [cytosol] (rxn12585; gapfilling)
H+ [cytosol] + Octopamine [extracellular] <=> H+ [extracellular] + Octopamine [cytosol] (rxn12586; gapfilling)
H+ [extracellular] + D-Mannitol [extracellular] <=> H+ [cytosol] + D-Mannitol [cytosol] (rxn12587; gapfilling)
H+ [extracellular] + tricarballylate [extracellular] <=> H+ [cytosol] + tricarballylate [cytosol] (rxn12588; gapfilling)
H+ [extracellular] + SALC [extracellular] <=> H+ [cytosol] + SALC [cytosol] (rxn12589; gapfilling)
H+ [extracellular] + trans-4-Hydroxy-L-proline [extracellular] <=> H+ [cytosol] + trans-4-Hydroxy-L-proline [cytosol] (rxn12590; gapfilling)
2 H+ [extracellular] + Tartrate [extracellular] <=> 2 H+ [cytosol] + Tartrate [cytosol] (rxn12591; gapfilling)
H+ [extracellular] + methanesulfonate [extracellular] <=> H+ [cytosol] + methanesulfonate [cytosol] (rxn12592; gapfilling)
H+ [extracellular] + Laminarin [extracellular] <=> H+ [cytosol] + Laminarin [cytosol] (rxn12593; gapfilling)
2 H+ [extracellular] + Ala-His [extracellular] <=> 2 H+ [cytosol] + Ala-His [cytosol] (rxn12594; gapfilling)
H+ [extracellular] + Tween 20 [extracellular] <=> H+ [cytosol] + Tween 20 [cytosol] (rxn12595; gapfilling)
2 H+ [cytosol] + Agmatine [extracellular] <=> 2 H+ [extracellular] + Agmatine [cytosol] (rxn12597; gapfilling)
H+ [extracellular] + CELB [extracellular] <=> H+ [cytosol] + CELB [cytosol] (rxn12598; gapfilling)
2 H+ [extracellular] + Mucic acid [extracellular] <=> 2 H+ [cytosol] + Mucic acid [cytosol] (rxn12599; gapfilling)
H+ [extracellular] + gly-glu-L [extracellular] <=> H+ [cytosol] + gly-glu-L [cytosol] (rxn12600; gapfilling)
H+ [extracellular] + L-Cysteate [extracellular] <=> H+ [cytosol] + L-Cysteate [cytosol] (rxn12602; gapfilling)
H+ [extracellular] + L-Methionine S-oxide [extracellular] <=> H+ [cytosol] + L-Methionine S-oxide [cytosol] (rxn12603; gapfilling)
H+ [extracellular] + Urocanate [extracellular] <=> H+ [cytosol] + Urocanate [cytosol] (rxn12604; gapfilling)
H+ [extracellular] + 1,2-Propanediol [extracellular] <=> H+ [cytosol] + 1,2-Propanediol [cytosol] (rxn12606; gapfilling)
H+ [cytosol] + Isobutylamine [extracellular] <=> H+ [extracellular] + Isobutylamine [cytosol] (rxn12607; gapfilling)
H+ [extracellular] + gly-asp-L [extracellular] <=> H+ [cytosol] + gly-asp-L [cytosol] (rxn12608; gapfilling)
H+ [extracellular] + Thiourea [extracellular] <=> H+ [cytosol] + Thiourea [cytosol] (rxn12609; gapfilling)
H+ [extracellular] + Glycerol 2-phosphate [extracellular] <=> H+ [cytosol] + Glycerol 2-phosphate [cytosol] (rxn12610; gapfilling)
2 H+ [extracellular] + N-Acetyl-L-glutamate [extracellular] <=> 2 H+ [cytosol] + N-Acetyl-L-glutamate [cytosol] (rxn12612; gapfilling)
H+ [extracellular] + D-Cysteine [extracellular] <=> H+ [cytosol] + D-Cysteine [cytosol] (rxn12613; gapfilling)
2 H+ [extracellular] + Oxalate [extracellular] <=> 2 H+ [cytosol] + Oxalate [cytosol] (rxn12615; gapfilling)
H+ [extracellular] + ala-L-Thr-L [extracellular] <=> H+ [cytosol] + ala-L-Thr-L [cytosol] (rxn12616; gapfilling)
H+ [extracellular] + D-Glucosamine phosphate [extracellular] <=> H+ [cytosol] + D-Glucosamine phosphate [cytosol] (rxn12617; gapfilling)
H+ [extracellular] + Phycite [extracellular] <=> H+ [cytosol] + Phycite [cytosol] (rxn12618; gapfilling)
H+ [extracellular] + Melezitose [extracellular] <=> H+ [cytosol] + Melezitose [cytosol] (rxn12619; gapfilling)
H+ [extracellular] + L-Xylose [extracellular] <=> H+ [cytosol] + L-Xylose [cytosol] (rxn12620; gapfilling)
H+ [cytosol] + Cysteamine [extracellular] <=> H+ [extracellular] + Cysteamine [cytosol] (rxn12622; gapfilling)
H+ [extracellular] + L-Lyxitol [extracellular] <=> H+ [cytosol] + L-Lyxitol [cytosol] (rxn12623; gapfilling)
H+ [extracellular] + L-Sorbose [extracellular] <=> H+ [cytosol] + L-Sorbose [cytosol] (rxn12624; gapfilling)
H+ [cytosol] + L-alanylglycine [extracellular] <=> H+ [extracellular] + L-alanylglycine [cytosol] (rxn12625; gapfilling)
H+ [extracellular] + Glycogen [extracellular] <=> H+ [cytosol] + Glycogen [cytosol] (rxn12627; gapfilling)
H+ [extracellular] + ala-L-asp-L [extracellular] <=> H+ [cytosol] + ala-L-asp-L [cytosol] (rxn12628; gapfilling)
H+ [extracellular] + (S)-2-Aminobutanoate [extracellular] <=> H+ [cytosol] + (S)-2-Aminobutanoate [cytosol] (rxn12629; gapfilling)
H+ [extracellular] + N-Acetyl-D-glucosamine [extracellular] <=> H+ [cytosol] + N-Acetyl-D-glucosamine [cytosol] (rxn12630; gapfilling)
Acyl-CoA [extracellular] <=> Acyl-CoA [cytosol] (rxn12632; gapfilling)
dATP [extracellular] <=> dATP [cytosol] (rxn12647; gapfilling)
dGTP [extracellular] <=> dGTP [cytosol] (rxn12648; gapfilling)
Menaquinone 7 [extracellular] <=> Menaquinone 7 [cytosol] (rxn12664; gapfilling)
NADH [cytosol] + 3 H+ [cytosol] + Menaquinone 7 [cytosol] <=> NAD [cytosol] + 2 H+ [extracellular] + mql7 [cytosol] (rxn12665; gapfilling)
Pyridoxal [extracellular] <=> Pyridoxal [cytosol] (rxn12666; gapfilling)
H2CO3 [extracellular] + Na+ [extracellular] <=> H2CO3 [cytosol] + Na+ [cytosol] (rxn12800; gapfilling)
Sulfate [extracellular] + 2 Na+ [extracellular] <=> Sulfate [cytosol] + 2 Na+ [cytosol] (rxn12811; gapfilling)
Lanosterol [extracellular] <=> Lanosterol [cytosol] (rxn12860; gapfilling)
4,4-dimethylzymosterol [extracellular] <=> 4,4-dimethylzymosterol [cytosol] (rxn12861; gapfilling)
Fecosterol [extracellular] <=> Fecosterol [cytosol] (rxn12862; gapfilling)
Episterol [extracellular] <=> Episterol [cytosol] (rxn12863; gapfilling)
H+ [extracellular] + Oligopeptide [extracellular] <=> H+ [cytosol] + Oligopeptide [cytosol] (rxn13074; gapfilling)
Pyridoxol [extracellular] <=> Pyridoxol [cytosol] (rxn13097; gapfilling)
Sorbose [extracellular] <=> Sorbose [cytosol] (rxn13125; gapfilling)
H+ [extracellular] + beta-D-Fucose [extracellular] <=> H+ [cytosol] + beta-D-Fucose [cytosol] (rxn13126; gapfilling)
H+ [extracellular] + D-Gulitol [extracellular] <=> H+ [cytosol] + D-Gulitol [cytosol] (rxn13127; gapfilling)
H+ [extracellular] + Glucosamine [extracellular] <=> H+ [cytosol] + Glucosamine [cytosol] (rxn13128; gapfilling)
H+ [extracellular] + D-Rhamnose [extracellular] <=> H+ [cytosol] + D-Rhamnose [cytosol] (rxn13129; gapfilling)
2-methylbutyl acetate [cytosol] <=> 2-methylbutyl acetate [extracellular] (rxn13188; gapfilling)
2-Methylbutanal [cytosol] <=> 2-Methylbutanal [extracellular] (rxn13189; gapfilling)
2-methyl-1-butanol [cytosol] <=> 2-methyl-1-butanol [extracellular] (rxn13191; gapfilling)
2-methylpropanal [cytosol] <=> 2-methylpropanal [extracellular] (rxn13193; gapfilling)
2-phenylethanol [extracellular] <=> 2-phenylethanol [cytosol] (rxn13196; gapfilling)
3-Methylbutanal [cytosol] <=> 3-Methylbutanal [extracellular] (rxn13201; gapfilling)
Acetic ester [cytosol] <=> Acetic ester [extracellular] (rxn13214; gapfilling)
Isoamyl acetate [cytosol] <=> Isoamyl acetate [extracellular] (rxn13315; gapfilling)
Isoamyl alcohol [cytosol] <=> Isoamyl alcohol [extracellular] (rxn13316; gapfilling)
isobutyl acetate [cytosol] <=> isobutyl acetate [extracellular] (rxn13318; gapfilling)
Isobutyl alcohol [cytosol] <=> Isobutyl alcohol [extracellular] (rxn13319; gapfilling)
H+ [extracellular] + L-Isoleucine [cytosol] <=> H+ [cytosol] + L-Isoleucine [extracellular] (rxn13321; conditional)
  requires: L-methionine and branched-chain amino acid export protein YjeH
Tryptophol [cytosol] <=> Tryptophol [extracellular] (rxn13324; gapfilling)
H+ [extracellular] + L-Leucine [cytosol] <=> H+ [cytosol] + L-Leucine [extracellular] (rxn13339; conditional)
  requires: L-methionine and branched-chain amino acid export protein YjeH
N,N-bisformyl-dityrosine [cytosol] <=> N,N-bisformyl-dityrosine [extracellular] (rxn13362; gapfilling)
Oxaloacetate [cytosol] <=> Oxaloacetate [extracellular] (rxn13365; gapfilling)
octadecadienoate (n-C18:2) [extracellular] <=> octadecadienoate (n-C18:2) [cytosol] (rxn13366; gapfilling)
Phenethyl acetate [cytosol] <=> Phenethyl acetate [extracellular] (rxn13377; gapfilling)
H+ [cytosol] + Putrescine [extracellular] <=> H+ [extracellular] + Putrescine [cytosol] (rxn13392; gapfilling)
H+ [cytosol] + Spermine [extracellular] <=> H+ [extracellular] + Spermine [cytosol] (rxn13398; gapfilling)
H+ [extracellular] + heptadecanoate (C17:0) [extracellular] <=> H+ [cytosol] + heptadecanoate (C17:0) [cytosol] (rxn13478; gapfilling)
D-Alanine [extracellular] + Na+ [extracellular] <=> D-Alanine [cytosol] + Na+ [cytosol] (rxn13660; gapfilling)
H+ [extracellular] + chromate [extracellular] <=> H+ [cytosol] + chromate [cytosol] (rxn13686; gapfilling)
H2O2 [cytosol] + 2 H+ [cytosol] + 2 Cytochrome c2+ [extracellular] <=> 2 H2O [cytosol] + 2 Cytochrome c3+ [extracellular] (rxn13687; gapfilling)
0.5 O2 [cytosol] + 4 H+ [cytosol] + 2 Cytochrome c2+ [cytosol] => H2O [cytosol] + 2 H+ [extracellular] + 2 Cytochrome c3+ [cytosol] (rxn13688; gapfilling)
2 H+ [cytosol] + 2 Cytochrome c3+ [cytosol] + Ubiquinol-8 [cytosol] <=> 4 H+ [extracellular] + 2 Cytochrome c2+ [cytosol] + Ubiquinone-8 [cytosol] (rxn13689; gapfilling)
  requires: Ubiquinol-cytochrome C reductase iron-sulfur subunit (EC 1.10.2.2) AND Ubiquinol--cytochrome c reductase, cytochrome B subunit (EC 1.10.2.2) AND Ubiquinol-cytochrome C reductase, cytochrome C1 subunit
DMSO [cytosol] + mql7 [extracellular] <=> H2O [cytosol] + Methyl sulfide [cytosol] + Menaquinone 7 [extracellular] (rxn13692; gapfilling)
DMSO [cytosol] + methymenaquinol 7 [extracellular] <=> H2O [cytosol] + Methyl sulfide [cytosol] + methylmenaquinone 7 [extracellular] (rxn13693; gapfilling)
Formate [cytosol] + 2 H+ [extracellular] + methylmenaquinone 7 [extracellular] => CO2 [cytosol] + H+ [cytosol] + methymenaquinol 7 [extracellular] (rxn13700; gapfilling)
Formate [cytosol] + 2 H+ [extracellular] + Menaquinone 7 [extracellular] => CO2 [cytosol] + H+ [cytosol] + mql7 [extracellular] (rxn13701; gapfilling)
2 Fe+3 [cytosol] + mql7 [extracellular] <=> 2 H+ [cytosol] + 2 Fe+2 [cytosol] + Menaquinone 7 [extracellular] (rxn13702; gapfilling)
2 Fe+3 [cytosol] + methymenaquinol 7 [extracellular] <=> 2 H+ [cytosol] + 2 Fe+2 [cytosol] + methylmenaquinone 7 [extracellular] (rxn13703; gapfilling)
Fumarate [cytosol] + mql7 [extracellular] <=> Succinate [cytosol] + Menaquinone 7 [extracellular] (rxn13706; gapfilling)
Fumarate [cytosol] + methymenaquinol 7 [extracellular] <=> Succinate [cytosol] + methylmenaquinone 7 [extracellular] (rxn13707; gapfilling)
Formamide [cytosol] <=> Formamide [extracellular] (rxn13708; gapfilling)
Menaquinone 7 [cytosol] + H2 [extracellular] => mql7 [cytosol] (rxn13715; gapfilling)
H2 [cytosol] + methylmenaquinone 7 [extracellular] => methymenaquinol 7 [extracellular] (rxn13716; gapfilling)
H+ [extracellular] + Mg [cytosol] <=> H+ [cytosol] + Mg [extracellular] (rxn13722; gapfilling)
2 H+ [cytosol] + mql7 [extracellular] + Manganese(IV) oxide [cytosol] <=> 2 H2O [cytosol] + Mn2+ [cytosol] + Menaquinone 7 [extracellular] (rxn13723; gapfilling)
2 H+ [cytosol] + methymenaquinol 7 [extracellular] + Manganese(IV) oxide [cytosol] <=> 2 H2O [cytosol] + Mn2+ [cytosol] + methylmenaquinone 7 [extracellular] (rxn13724; gapfilling)
NADH [cytosol] + 5 H+ [cytosol] + Ubiquinone-8 [cytosol] <=> NAD [cytosol] + 4 H+ [extracellular] + Ubiquinol-8 [cytosol] (rxn13726; gapfilling)
NADH [cytosol] + 5 H+ [cytosol] + Menaquinone 7 [cytosol] <=> NAD [cytosol] + 4 H+ [extracellular] + mql7 [cytosol] (rxn13727; gapfilling)
NADH [cytosol] + 5 H+ [cytosol] + methylmenaquinone 7 [cytosol] <=> NAD [cytosol] + 4 H+ [extracellular] + methymenaquinol 7 [cytosol] (rxn13729; gapfilling)
Nitrate [cytosol] + mql7 [extracellular] <=> H2O [cytosol] + Nitrite [cytosol] + Menaquinone 7 [extracellular] (rxn13732; gapfilling)
Nitrate [cytosol] + methymenaquinol 7 [extracellular] <=> H2O [cytosol] + Nitrite [cytosol] + methylmenaquinone 7 [extracellular] (rxn13733; gapfilling)
2 H+ [cytosol] + Nitrite [cytosol] + 3 methymenaquinol 7 [extracellular] <=> 2 H2O [cytosol] + NH3 [cytosol] + 3 methylmenaquinone 7 [extracellular] (rxn13734; gapfilling)
2 H+ [cytosol] + Nitrite [cytosol] + 3 mql7 [extracellular] <=> 2 H2O [cytosol] + NH3 [cytosol] + 3 Menaquinone 7 [extracellular] (rxn13735; gapfilling)
Sulfite [cytosol] + 3 methymenaquinol 7 [extracellular] <=> 3 H2O [cytosol] + H2S [cytosol] + 3 methylmenaquinone 7 [extracellular] (rxn13746; gapfilling)
H+ [cytosol] + (CH3)3NO [cytosol] + Ubiquinol-8 [extracellular] <=> H2O [cytosol] + (CH3)3N [cytosol] + Ubiquinone-8 [extracellular] (rxn13748; gapfilling)
Tetrathionate [cytosol] + methymenaquinol 7 [extracellular] <=> 2 H2S2O3 [cytosol] + methylmenaquinone 7 [extracellular] (rxn13752; gapfilling)
NADH [cytosol] + H+ [cytosol] + 2 Na+ [cytosol] + Ubiquinone-8 [cytosol] <=> NAD [cytosol] + 2 Na+ [extracellular] + Ubiquinol-8 [cytosol] (rxn13753; gapfilling)
H+ [extracellular] + Arsenate [extracellular] <=> H+ [cytosol] + Arsenate [cytosol] (rxn13759; gapfilling)
Isoprene [extracellular] <=> Isoprene [cytosol] (rxn13765; gapfilling)
S-Ribosylhomocysteine [cytosol] <=> S-Ribosylhomocysteine [extracellular] (rxn13778; gapfilling)
3-4-dihydroxy-2-butanone4-phosphate [cytosol] <=> 3-4-dihydroxy-2-butanone4-phosphate [extracellular] (rxn13779; gapfilling)
2 H+ [extracellular] + Dephospho-CoA [extracellular] <=> 2 H+ [cytosol] + Dephospho-CoA [cytosol] (rxn13781; gapfilling)
NADP [cytosol] + GLCN [extracellular] <=> NADPH [cytosol] + H+ [cytosol] + 2-Dehydro-D-gluconate [extracellular] (rxn13790; gapfilling)
H2O [cytosol] + ATP [cytosol] + GABA [extracellular] => ADP [cytosol] + Phosphate [cytosol] + H+ [cytosol] + GABA [cytosol] (rxn13794; gapfilling)
5-Methylthioadenosine [cytosol] <=> 5-Methylthioadenosine [extracellular] (rxn13799; gapfilling)
L-Ascorbate [extracellular] + H+ [extracellular] <=> L-Ascorbate [cytosol] + H+ [cytosol] (rxn13811; gapfilling)
5'-Deoxyadenosine [cytosol] <=> 5'-Deoxyadenosine [extracellular] (rxn13822; gapfilling)
H2O [cytosol] + ATP [cytosol] + Fe [extracellular] => ADP [cytosol] + Phosphate [cytosol] + Fe [cytosol] + H+ [cytosol] (rxn13831; gapfilling)
H2O [cytosol] + ATP [cytosol] + N-Formyl-L-methionine [extracellular] => ADP [cytosol] + Phosphate [cytosol] + H+ [cytosol] + N-Formyl-L-methionine [cytosol] (rxn13832; gapfilling)
H2O [cytosol] + Gluconolactone [extracellular] <=> H+ [cytosol] + GLCN [extracellular] (rxn13836; gapfilling)
H+ [extracellular] + Glutarate [extracellular] <=> H+ [cytosol] + Glutarate [cytosol] (rxn13837; gapfilling)
H2O [cytosol] + ATP [cytosol] + H+ [cytosol] + K+ [extracellular] => ADP [cytosol] + Phosphate [cytosol] + 2 H+ [extracellular] + K+ [cytosol] (rxn13842; gapfilling)
H2O [cytosol] + ATP [cytosol] + D-Mannose [extracellular] => ADP [cytosol] + Phosphate [cytosol] + H+ [cytosol] + D-Mannose [cytosol] (rxn13849; gapfilling)
H2O [cytosol] + ATP [cytosol] + D-Mannitol [extracellular] => ADP [cytosol] + Phosphate [cytosol] + H+ [cytosol] + D-Mannitol [cytosol] (rxn13853; gapfilling)
H+ [extracellular] + cis,cis-Muconate [extracellular] <=> H+ [cytosol] + cis,cis-Muconate [cytosol] (rxn13854; gapfilling)
H+ [extracellular] + 2-oxohexanedioic acid [extracellular] <=> H+ [cytosol] + 2-oxohexanedioic acid [cytosol] (rxn13865; gapfilling)
H2O [cytosol] + ATP [cytosol] + Pseudomonas aeruginosa A-band lipopolysaccharide [cytosol] => ADP [cytosol] + Phosphate [cytosol] + H+ [cytosol] + Pseudomonas aeruginosa A-band lipopolysaccharide [extracellular] (rxn13875; gapfilling)
H2O [cytosol] + ATP [cytosol] + Phosphonate [extracellular] => ADP [cytosol] + Phosphate [cytosol] + H+ [cytosol] + Phosphonate [cytosol] (rxn13892; gapfilling)
  requires: Phosphonate ABC transporter permease protein phnE1 (TC 3.A.1.9.1) AND Phosphonate ABC transporter ATP-binding protein PtxA (TC 3.A.1.9.1) AND Phosphonate ABC transporter substrate-binding protein AND Phosphonate ABC transporter ATP-binding protein AND Phosphonate ABC transporter permease protein phnE2 (TC 3.A.1.9.1) AND Phosphonate ABC transporter permease protein phnE (TC 3.A.1.9.1) AND Phosphonate ABC transporter permease protein PtxC (TC 3.A.1.9.1) AND Phosphonate ABC transporter substrate-binding protein PtxB (TC 3.A.1.9.1) AND Phosphonate ABC transporter substrate-binding protein PhnD (TC 3.A.1.9.1) AND Phosphonate ABC transporter ATP-binding protein (TC 3.A.1.9.1) AND Phosphonate ABC transporter ATP-binding protein PhnC (TC 3.A.1.9.1) AND Phosphonate ABC transporter permease protein AND Phosphonate ABC transporter phosphate-binding periplasmic component (TC 3.A.1.9.1)
Acetylated Alginate [cytosol] <=> Acetylated Alginate [extracellular] (rxn13920; gapfilling)
2-heptyl-3-hydroxy-4-quinolone [cytosol] <=> 2-heptyl-3-hydroxy-4-quinolone [extracellular] (rxn13924; gapfilling)
Ubiquinol-8 [cytosol] + 2 Cytochrome c3+ [cytosol] => 2 H+ [extracellular] + Ubiquinone-8 [cytosol] + 2 Cytochrome c2+ [cytosol] (rxn14412; conditional)
  requires: Ubiquinol-cytochrome C reductase iron-sulfur subunit (EC 1.10.2.2) AND Ubiquinol--cytochrome c reductase, cytochrome B subunit (EC 1.10.2.2)
Menaquinol 8 [cytosol] + Cytochrome c3+ [cytosol] => 2 H+ [extracellular] + Menaquinone 8 [cytosol] + Cytochrome c2+ [cytosol] (rxn14414; conditional)
  requires: Menaquinone-cytochrome c reductase, cytochrome B subunit AND Menaquinone-cytochrome C reductase iron-sulfur subunit AND Menaquinone-cytochrome C oxidoreductase, cytochrome C subunit
0.5 O2 [cytosol] + 4 H+ [cytosol] + 3 Cytochrome c2+ [cytosol] <=> H2O [cytosol] + 2 H+ [extracellular] + 3 Cytochrome c3+ [cytosol] (rxn14415; conditional)
  requires: Alternative cytochrome c oxidase polypeptide CoxM (EC 1.9.3.1) AND Alternative cytochrome c oxidase polypeptide CoxP (EC 1.9.3.1) AND Alternative cytochrome c oxidase polypeptide CoxO (EC 1.9.3.1) AND Cytochrome c oxidase polypeptide III (EC 1.9.3.1) AND Cytochrome c oxidase polypeptide II (EC 1.9.3.1) AND Cytochrome c oxidase polypeptide I (EC 1.9.3.1) AND Alternative cytochrome c oxidase polypeptide CoxN (EC 1.9.3.1)
Ubiquinol-8 [cytosol] + Cytochrome-bd-ox [cytosol] => 2 H+ [extracellular] + Ubiquinone-8 [cytosol] + Cytochrome-bd-red [cytosol] (rxn14418; conditional)
  requires: Cytochrome d ubiquinol oxidase subunit II (EC 1.10.3.-) AND Cytochrome d ubiquinol oxidase subunit I (EC 1.10.3.-)
0.5 O2 [cytosol] + 4 H+ [cytosol] + Cytochrome-bd-red [cytosol] => H2O [cytosol] + 2 H+ [extracellular] + Cytochrome-bd-ox [cytosol] (rxn14419; conditional)
  requires: Cytochrome d ubiquinol oxidase subunit II (EC 1.10.3.-) AND Cytochrome d ubiquinol oxidase subunit I (EC 1.10.3.-)
Menaquinol 8 [cytosol] + Cytochrome-bd-ox [cytosol] => 2 H+ [extracellular] + Menaquinone 8 [cytosol] + Cytochrome-bd-red [cytosol] (rxn14420; conditional)
  requires: Cytochrome d ubiquinol oxidase subunit II (EC 1.10.3.-) AND Cytochrome d ubiquinol oxidase subunit I (EC 1.10.3.-)
Ubiquinol-8 [cytosol] + Cytochrome-bo-ox [cytosol] => 2 H+ [extracellular] + Ubiquinone-8 [cytosol] + Cytochrome-bo-red [cytosol] (rxn14421; conditional)
  requires: Cytochrome O ubiquinol oxidase subunit I (EC 1.10.3.-) AND Cytochrome O ubiquinol oxidase subunit II (EC 1.10.3.-) AND Cytochrome O ubiquinol oxidase subunit IV (EC 1.10.3.-) AND Cytochrome O ubiquinol oxidase subunit III (EC 1.10.3.-)
0.5 O2 [cytosol] + 4 H+ [cytosol] + Cytochrome-bo-red [cytosol] => H2O [cytosol] + 2 H+ [extracellular] + Cytochrome-bo-ox [cytosol] (rxn14422; conditional)
  requires: Cytochrome O ubiquinol oxidase subunit I (EC 1.10.3.-) AND Cytochrome O ubiquinol oxidase subunit II (EC 1.10.3.-) AND Cytochrome O ubiquinol oxidase subunit IV (EC 1.10.3.-) AND Cytochrome O ubiquinol oxidase subunit III (EC 1.10.3.-)
Menaquinol 8 [cytosol] + Cytochrome-aa-ox [cytosol] => 2 H+ [extracellular] + Menaquinone 8 [cytosol] + Cytochrome-aa-red [cytosol] (rxn14423; conditional)
  requires: Cytochrome aa3-600 menaquinol oxidase subunit III AND Cytochrome aa3-600 menaquinol oxidase subunit II AND Cytochrome aa3-600 menaquinol oxidase subunit IV AND Cytochrome aa3-600 menaquinol oxidase subunit I
0.5 O2 [cytosol] + 4 H+ [cytosol] + Cytochrome-aa-red [cytosol] => H2O [cytosol] + 2 H+ [extracellular] + Cytochrome-aa-ox [cytosol] (rxn14424; conditional)
  requires: Cytochrome aa3-600 menaquinol oxidase subunit III AND Cytochrome aa3-600 menaquinol oxidase subunit II AND Cytochrome aa3-600 menaquinol oxidase subunit IV AND Cytochrome aa3-600 menaquinol oxidase subunit I
Ubiquinol-8 [cytosol] + Cytochrome-cbb-ox [cytosol] => 2 H+ [extracellular] + Ubiquinone-8 [cytosol] + Cytochrome-cbb-red [cytosol] (rxn14425; conditional)
  requires: Type cbb3 cytochrome oxidase biogenesis protein CcoH AND Cytochrome c oxidase (cbb3-type) subunit CcoN (EC 1.9.3.1) AND Type cbb3 cytochrome oxidase biogenesis protein CcoG, involved in Cu oxidation AND Cytochrome c oxidase (cbb3-type) subunit CcoQ (EC 1.9.3.1) AND Type cbb3 cytochrome oxidase biogenesis protein CcoI AND Cytochrome c oxidase (cbb3-type) subunit CcoO (EC 1.9.3.1) AND Type cbb3 cytochrome oxidase biogenesis protein CcoS, involved in heme b insertion AND Cytochrome c oxidase (cbb3-type) subunit CcoP (EC 1.9.3.1)
0.5 O2 [cytosol] + 4 H+ [cytosol] + Cytochrome-cbb-red [cytosol] => H2O [cytosol] + 2 H+ [extracellular] + Cytochrome-cbb-ox [cytosol] (rxn14426; conditional)
  requires: Type cbb3 cytochrome oxidase biogenesis protein CcoH AND Cytochrome c oxidase (cbb3-type) subunit CcoN (EC 1.9.3.1) AND Type cbb3 cytochrome oxidase biogenesis protein CcoG, involved in Cu oxidation AND Cytochrome c oxidase (cbb3-type) subunit CcoQ (EC 1.9.3.1) AND Type cbb3 cytochrome oxidase biogenesis protein CcoI AND Cytochrome c oxidase (cbb3-type) subunit CcoO (EC 1.9.3.1) AND Type cbb3 cytochrome oxidase biogenesis protein CcoS, involved in heme b insertion AND Cytochrome c oxidase (cbb3-type) subunit CcoP (EC 1.9.3.1)
3 H+ [extracellular] + Nitrate [cytosol] + Cytochrome c2+ [cytosol] => H2O [cytosol] + Nitrite [cytosol] + Cytochrome c3+ [cytosol] (rxn14427; conditional)
  requires: Respiratory nitrate reductase beta chain (EC 1.7.99.4) AND Respiratory nitrate reductase gamma chain (EC 1.7.99.4) AND Respiratory nitrate reductase delta chain (EC 1.7.99.4) AND Respiratory nitrate reductase subunit, conjectural (EC 1.7.99.4) AND Assimilatory nitrate reductase large subunit (EC:1.7.99.4) AND Periplasmic nitrate reductase precursor (EC 1.7.99.4) AND Nitrate reductase cytochrome c550-type subunit AND Periplasmic nitrate reductase (EC 1.7.99.4) AND Respiratory nitrate reductase alpha chain (EC 1.7.99.4)
H2O [cytosol] + ATP [cytosol] + Chitobiose [extracellular] => ADP [cytosol] + Phosphate [cytosol] + H+ [cytosol] + Chitobiose [cytosol] (rxn18486; conditional)
  requires: Chitobiose ABC transporter, permease protein 2 AND Chitobiose ABC transporter, substrate-binding protein AND Chitobiose ABC transporter, ATP-binding protein 2 AND Chitobiose ABC transporter, permease protein 1 AND Chitobiose ABC transporter, ATP-binding protein 1
H2O [cytosol] + ATP [cytosol] + Sucrose [extracellular] => ADP [cytosol] + Phosphate [cytosol] + H+ [cytosol] + Sucrose [cytosol] (rxn18575; conditional)
  requires: Sucrose ABC transporter, substrate-binding protein AND Sucrose ABC transporter, permease protein 1 AND Sucrose ABC transporter, permease protein 2
Phosphoenolpyruvate [cytosol] + Chitobiose [extracellular] => Pyruvate [cytosol] + chitobiose-6-phosphate [cytosol] (rxn27342; conditional)
  requires: PTS system, N,N'-diacetylchitobiose-specific IIA component (EC 2.7.1.196) AND PTS system, N,N'-diacetylchitobiose-specific IIB component (EC 2.7.1.69) AND PTS system, chitobiose-specific IIA component AND PTS system, chitobiose-specific IIC component AND PTS system, N,N'-diacetylchitobiose-specific IIC component AND PTS system, N,N'-diacetylchitobiose-specific IIA component AND PTS system, chitobiose-specific IIA component (EC 2.7.1.69) AND PTS system, N,N'-diacetylchitobiose-specific IIA component (EC 2.7.1.69) AND PTS system, N,N'-diacetylchitobiose-specific IIB component (EC 2.7.1.196) AND PTS system, chitobiose-specific IIC component (EC 2.7.1.69) AND PTS system, chitobiose-specific IIB component (EC 2.7.1.69) AND PTS system, chitobiose-specific IIB component
Formate [cytosol] + Oxalate [extracellular] <=> Formate [extracellular] + Oxalate [cytosol] (rxn27362; conditional)
  requires: Oxalate/formate antiporter OR Major facilitator:Oxalate:Formate Antiporter OR Possible oxalate/formate antiporter OR Putative oxalate/formate antiporter
H+ [extracellular] + 4-Hydroxybenzoate [cytosol] <=> H+ [cytosol] + 4-Hydroxybenzoate [extracellular] (rxn29120; conditional)
  requires: AaeAB efflux system for hydroxylated, aromatic carboxylic acids, inner membrane subunit AaeB AND AaeAB efflux system for hydroxylated, aromatic carboxylic acids, membrane fusion component AaeA
H2O [cytosol] + ATP [cytosol] + Dulcose [extracellular] => ADP [cytosol] + Phosphate [cytosol] + H+ [cytosol] + Dulcose [cytosol] (rxn29768; conditional)
  requires: Galactitol/D-altritol ABC transporter, permease protein 2 AND Galactitol/D-altritol ABC transporter, substrate-binding protein AND Galactitol/D-altritol ABC transporter, ATP-binding protein AND Galactitol/D-altritol ABC transporter, permease protein 1
H2O [cytosol] + ATP [cytosol] + Glycerol [extracellular] => ADP [cytosol] + Phosphate [cytosol] + H+ [cytosol] + Glycerol [cytosol] (rxn29769; conditional)
  requires: Glycerol ABC transporter, permease protein GlpQ AND Glycerol ABC transporter, substrate-binding protein GlpV AND Glycerol ABC transporter, permease protein GlpP AND Glycerol ABC transporter, permease component AND Glycerol ABC transporter, ATP-binding protein GlpT AND Glycerol ABC transporter, ATP-binding protein GlpS
H2O [cytosol] + ATP [cytosol] + Xylitol [extracellular] => ADP [cytosol] + Phosphate [cytosol] + H+ [cytosol] + Xylitol [cytosol] (rxn29780; conditional)
  requires: Xylitol ABC transporter, periplasmic substrate-binding protein AND Xylitol ABC transporter, permease component AND Xylitol ABC transporter, ATP-binding component
H2O [cytosol] + ATP [cytosol] + Ciliatine [extracellular] => ADP [cytosol] + Phosphate [cytosol] + H+ [cytosol] + Ciliatine [cytosol] (rxn30453; conditional)
  requires: 2-aminoethylphosphonate ABC transporter permease protein II (TC 3.A.1.9.1) AND 2-aminoethylphosphonate ABC transporter permease protein I (TC 3.A.1.9.1) AND 2-aminoethylphosphonate ABC transporter periplasmic binding component (TC 3.A.1.9.1) AND 2-aminoethylphosphonate ABC transporter permease protein AND 2-aminoethylphosphonate ABC transporter substrate-binding protein AND 2-aminoethylphosphonate ABC transporter ATP-binding protein (TC 3.A.1.9.1)
Methanamine [cytosol] <=> Methanamine [extracellular] (rxn31759; conditional)
  requires: Monomethylamine permease
(CH3)2NH [cytosol] <=> (CH3)2NH [extracellular] (rxn33011; conditional)
  requires: Dimethylamine permease
n-Butanol [cytosol] <=> n-Butanol [extracellular] (rxn39175; spontaneous)
Fe+3 [extracellular] + Reduced-Rusticyanins [cytosol] <=> Fe+2 [extracellular] + Oxidized-Rusticyanins [cytosol] (rxn42163; conditional)
  requires: Rusticyanin AND iron:rusticyanin reductase (EC 1.16.98.1)
H+ [extracellular] + Arsenite [cytosol] <=> H+ [cytosol] + Arsenite [extracellular] (rxn42976; conditional)
  requires: Arsenite/antimonite:H+ antiporter ArsB
Zn2+ [extracellular] + H+ [extracellular] <=> Zn2+ [cytosol] + H+ [cytosol] (rxn43657; conditional)
  requires: Metal transporter, ZIP family AND Zinc transporter zupT AND putative ZIP domain zinc transporter AND zinc/iron permease AND Zinc transporter, ZIP family AND zinc transporter AND ZIP zinc transporter family protein
H+ [extracellular] + L-Valine [cytosol] <=> H+ [cytosol] + L-Valine [extracellular] (rxn44043; conditional)
  requires: L-methionine and branched-chain amino acid export protein YjeH
H+ [extracellular] + Pseudouridine [extracellular] <=> H+ [cytosol] + Pseudouridine [cytosol] (rxn44358; conditional)
  requires: Pseudouridine transporter PsuT (putative)
2 H+ [extracellular] + Li+ [cytosol] <=> 2 H+ [cytosol] + Li+ [extracellular] (rxn46534; conditional)
  requires: Na+ or Li+/H+ antiporter NhaB
5 H2O [cytosol] + H2S2O3 [cytosol] + 4 Cytochrome c3+ [cytosol] <=> 2 Sulfate [cytosol] + H+ [cytosol] + 10 H+ [extracellular] + 4 Cytochrome c2+ [cytosol] (rxn48583; conditional)
  requires: (Periplasmic sulfane dehydrogenase, molybdopterin-containing subunit SoxC AND Sulfur oxidation protein SoxZ AND Sulfur oxidation protein SoxX AND Periplasmic sulfane dehydrogenase, diheme c-type cytochrome subunit SoxD AND Sulfur oxidation protein SoxB AND Sulfur oxidation protein SoxY) OR Sulfur oxidation cycle carrier protein SoxY-Cys110-persulfide--sulfur compound transferase, SoxA subunit OR Sulfur oxidation cycle carrier protein, SoxY subunit OR Sulfur oxidation cycle carrier protein SoxY-Cys110-persulfide--sulfur compound transferase, SoxX subunit OR Sulfur oxidation cycle carrier protein, SoxZ subunit OR SoxZY-persulfide-sulfonate hydrolase, SoxB
10 H2O [cytosol] + Tetrathionate [cytosol] + 7 Cytochrome c3+ [cytosol] <=> 4 Sulfate [cytosol] + 20 H+ [extracellular] + 7 Cytochrome c2+ [cytosol] (rxn48586; conditional)
  requires: thiosulfate dehydrogenase (EC 1.8.2.2)